# TFEB (transcription factor EB)

Organism: Homo sapiens
Source: OmniPath curated transcription factor targets

Targets, with the resources that list them (10):
- BECN1 (beclin 1): SIGNOR; PMID 28552616
- CTSA (cathepsin A): SIGNOR; PMID 28552616
- GBA1 (glucosylceramidase beta 1): SIGNOR; PMID 28552616
- GUSB (glucuronidase beta): SIGNOR; PMID 28552616
- LAMP1 (lysosome associated membrane protein 1): SIGNOR; PMID 28552616
- MAP1LC3B (microtubule associated protein 1 light chain 3 beta): SIGNOR; PMID 28552616
- PPM1D (protein phosphatase, Mg2+/Mn2+ dependent 1D): SIGNOR; PMID 28552616
- PPP1R15A (protein phosphatase 1 regulatory subunit 15A): SIGNOR; PMID 32978159
- TYR (tyrosinase): CollecTRI, DoRothEA, GEREDB, TRRUST; PMID 10707962
- TYRP1 (tyrosinase related protein 1): CollecTRI, DoRothEA, TRRUST; PMID 10707962
